Asulam: biotransformation pathway (enviPath, EAWAG-SOIL)

The environmental fate of asulam sodium was investigated in a number of laboratory studies using ring labelled material. Results of the laboratory aerobic route and rate of degradation carried out at 10 or 20°C are available for four different soils. The major metabolite was identified as sulphanilamide which peaked at 14% AR after 14 days at 20°C in clay loam soil. An unidentified metabolite showed levels of up to ca. 20% AR but was found in a supplementary study to be an artefact caused by the scintillant. Bound residues were found associated with all three soil fractions (fulvic, humic and humin) the least radioactivity being associated with the fulvic acids (19 to 32%) and the most associated with the humic acids (22 to 53%) and humin (29 to 67%). The total unextracted residues accounted for 46 to 66% AR. Mineralisation to CO2 ranged from 4 to 6% AR by 59 days and accounted for between 6 to 8% AR after 120 days (study end) in soils incubated at 20°C. The major aerobic degradation path of asulam results in production of sulphanilamide. The major route of dissipation is the formation of unextractable bound residues either of asulam itself but more likely of sulphanilamide. A number of minor metabolites are formed and some of these may be further degraded to carbon dioxide along with a small portion of sulphanilamide. These mechanisms are accelerated by light, without the formation of unique photoproducts, but are slowed by anaerobic conditions.